A biochemical reaction

## Equation
1D-myo-Inositol 1,2-bisphosphate + H2O <=> 1D-myo-Inositol 2-phosphate + Orthophosphate

## Compounds
  H2O (C00001, H2O)
  Orthophosphate (C00009, H3PO4)
  1D-myo-Inositol 1,2-bisphosphate (C22853, C6H14O12P2)
  1D-myo-Inositol 2-phosphate (C22854, C6H13O9P)

## Substrate-product pairs
  1D-myo-Inositol 1,2-bisphosphate / 1D-myo-Inositol 2-phosphate (RC00078)

Name of this reaction: myo-inositol-bisphosphate phosphohydrolase
KEGG reaction R13246

## Enzymes
  multiple inositol-polyphosphate phosphatase (EC 3.1.3.62)

## Orthologs
  multiple inositol-polyphosphate phosphatase / 2,3-bisphosphoglycerate 3-phosphatase (MINPP1, K03103): human MINPP1; Arabidopsis AT1G09870
